One subsystem of iAPECO1_1312, a genome-scale metabolic model of Escherichia coli APEC O1: 1 reaction and 1 gene.

reaction | equation | compartment | EC | gene rule | PMID
3-oxoadipyl-CoA thiolase | CoA + 3-Oxoadipyl-CoA => Acetyl-CoA + Succinyl-CoA | cytosol | 2.3.1.16, 2.3.1.174 | APECO1_RS16265 | -

Subsystem: Benzoate degradation